# Bifunctional protein putA (putA, PA0782); also called Proline dehydrogenase, Proline oxidase, Delta-1-pyrroline-5-carboxylate dehydrogenase, P5C dehydrogenase

Organism: Pseudomonas aeruginosa PAO1
General function: Involved in oxidoreductase activity
Specific function: Oxidizes proline to glutamate for use as a carbon and nitrogen source and also function as a transcriptional repressor of the put operon

## Reactions
Pyrroline hydroxycarboxylic acid + NAD + 2 Water <=> L-erythro-4-Hydroxyglutamate + NADH + Hydrogen ion
Pyrroline hydroxycarboxylic acid + NADP + 2 Water <=> L-erythro-4-Hydroxyglutamate + NADPH + Hydrogen ion
L-Proline + acceptor => (S)-1-pyrroline-5-carboxylate + reduced acceptor

## Pathways
Alanine, aspartate and glutamate metabolism (pae00250); Arginine and proline metabolism (pae00330)

## Metabolites
(S)-1-pyrroline-5-carboxylate; FAD; FADH2; Hydrogen ion; Hydroquinone; L-D-1-Pyrroline-5-carboxylic acid; L-Glutamate; L-Glutamic-gamma-semialdehyde; L-Proline; NAD; NADH; NADP; NADPH; Pyrroline hydroxycarboxylic acid; Quinone; Ubiquinol-1; Ubiquinone-1; Water

## Gene Ontology
Function: 1-pyrroline-5-carboxylate dehydrogenase activity; catalytic activity; oxidoreductase activity; oxidoreductase activity, acting on the CH-NH group of donors; oxidoreductase activity, acting on the CH-NH group of donors, NAD or NADP as acceptor; proline dehydrogenase activity
Process: cellular amino acid and derivative metabolic process; cellular amino acid metabolic process; cellular metabolic process; glutamate biosynthetic process; glutamate metabolic process; glutamine family amino acid metabolic process; metabolic process; oxidation reduction; proline biosynthetic process; proline catabolic process; proline metabolic process